Ligand: compound 13d [PMID: 23639540]
Type: synthetic organic

Targets:
1. activin A receptor type 1 [ACVR1] (inhibitor, inhibition; pIC50 8.3; human; PMID 23639540)
2. activin A receptor type 1B [ACVR1B] (inhibitor, inhibition; pIC50 6.5; human; PMID 23639540)
3. activin A receptor type IL [ACVRL1] (inhibitor, inhibition; pIC50 8.3; human; PMID 23639540)
4. bone morphogenetic protein receptor type IA [BMPR1A] (inhibitor, inhibition; pIC50 8.3; human; PMID 23639540)
5. bone morphogenetic protein receptor type IB [BMPR1B] (inhibitor, inhibition; pIC50 8.3; human; PMID 23639540)
6. transforming growth factor beta receptor 1 [TGFBR1] (inhibitor, inhibition; pIC50 6.8; human; PMID 23639540)
7. transforming growth factor beta receptor 2 [TGFBR2] (inhibitor, inhibition; pIC50 7.6; human; PMID 23639540)